# mmu-miR-433-3p

Organism: Mus musculus
Source: miRTarBase
Content: experimentally tested microRNA to target interactions; genes are those of the organism named

Weak evidence from  brain, PMID 15854907 (1):
- Rtl1 (retrotransposon Gaglike 1)

Weak evidence from HITS-CLIP, PMID 19536157 (1):
- Tmem239 (transmembrane 239)

Weak evidence from HITS-CLIP, PMID 21258322 (3):
- Cln8 (CLN8 transmembrane ER and ERGIC protein)
- Colec12 (collectin sub-family member 12)
- Utp23 (UTP23 small subunit processome component)

Weak evidence from HITS-CLIP, PMID 23142080 (4):
Scoc Sgk3 Slc16a7 Wdr26

Weak evidence from HITS-CLIP, PMID 23597149 (2):
- Mup18 (major urinary protein 18)
- Supt7l (SPT7-like, STAGA complex gamma subunit)

Weak evidence from HITS-CLIP, PMID 25083871 (4):
Egfr, 4933427D06Rik, Ubr1, Tirap
